Organism: Homo sapiens
Source: HGNC, functional category of intercellular communication
Parent category: receptor

Members (7):
ACVR1, ACVR1B, ACVR1C, ACVRL1, BMPR1A, BMPR1B, TGFBR1

Category: type1 serine threonine kinase